Organism: Homo sapiens
Source: CORUM
Purification: cosedimentation
Reference: PMID 15856011

Subunits (3):
- AFF1 (ALF transcription elongation factor 1): AF4/FMR2 family member 1
- CBX8 (chromobox 8): Chromobox protein homolog 8
- MLLT1 (MLLT1 super elongation complex subunit): Protein ENL

Complex: AFF1-MLLT1-CBX8 complex
Functions: regulation of DNA-templated transcription; nuclear speck; regulation of RNA biosynthetic process
